MNXR205739: reaction in the MetaNetX namespace

Reaction: S-adenosyl-L-homocysteine + tRNA-Containing-5-Methylaminomethyl-2-Thiouridylate + H(+) = S-adenosyl-L-methionine + tRNA-Containing 5-Aminomethyl-2-Thiouridine
Mass and charge balanced.

The same reaction in each source database:
- VMH HMR_9521: h + S-Adenosyl-L-homocysteine + tRNA-Containing-5-Methylaminomethyl-2-Thiouridylate => S-Adenosyl-L-methionine + tRNA-Containing 5-Aminomethyl-2-Thiouridine
